Reaction class: C1y-C1z:*-O1a:C1a+C1y+C1y-C1a+C1y+C1y
KEGG reaction class RC01892 (atom-type changes at the reaction centre, the different atoms and the matched atoms)

Substrate-product pairs:
- Erythromycin / Erythromycin B
- Erythromycin C / Erythromycin D

Reactions:
- Erythromycin B + NADPH + H+ + Oxygen <=> Erythromycin + NADP+ + H2O (R05521)
- Erythromycin D + NADPH + H+ + Oxygen <=> Erythromycin C + NADP+ + H2O (R05522)

Pathways:
- Biosynthesis of 12-, 14- and 16-membered macrolides (rn00522)
- Metabolic pathways (rn01100)
- Biosynthesis of secondary metabolites (rn01110)

Orthologs:
- erythromycin 12 hydroxylase [EC:1.14.13.154] (K14370)
